Compound: dTDP-4-oxo-6-deoxy-D-allose
KEGG compound C11926
Also called: dTDP-4-dehydro-6-deoxy-alpha-D-allose; dTDP-4-dehydro-6-deoxy-alpha-D-gulose; dTDP-4-keto-6-deoxy-D-allose; dTDP-4-keto-6-deoxyallose

[Properties]
  Formula: C16H24N2O15P2
  Exact mass: 546.0652
  Mol weight: 546.31

[Reactions]
  dTDP-4-oxo-6-deoxy-D-glucose <=> dTDP-4-oxo-6-deoxy-D-allose (R06437, EC 5.1.3.27)
  dTDP-6-deoxy-D-allose + NAD+ <=> dTDP-4-oxo-6-deoxy-D-allose + NADH + H+ (R06438, EC 1.1.1.364)
  dTDP-6-deoxy-D-allose + NADP+ <=> dTDP-4-oxo-6-deoxy-D-allose + NADPH + H+ (R10573, EC 1.1.1.364)
  S-Adenosyl-L-methionine + dTDP-4-oxo-6-deoxy-D-allose <=> S-Adenosyl-L-homocysteine + dTDP-4-oxo-5-C-methyl-L-rhamnose (R11020, EC 2.1.1.-)

[Pathways]
  Polyketide sugar unit biosynthesis (map00523)
  Metabolic pathways (map01100)
  Biosynthesis of secondary metabolites (map01110)
  Biosynthesis of nucleotide sugars (map01250)

[Modules]
  dTDP-6-deoxy-D-allose biosynthesis (M00794)
  dTDP-beta-L-noviose biosynthesis (M00795)

[Cross-references]
  PubChem: 14087
  NIKKAJI: J2.777.805D
